Perchlorate (anaerobic): biotransformation pathway (enviPath, EAWAG-BBD)

Perchlorate is a hazardous industrial pollutant that does not occur naturally. Perchlorate consists of an atom of chlorine surrounded by four atoms of oxygen. It occurs as ammonium, potassium, magnesium or sodium salts. These perchlorate salts bind weakly to soil particles and are not significantly broken down in the environment (EPA, 1998). In water, however, perchlorate salts are extremely soluble and highly mobile, migrating faster and farther than many other water contaminants. Together, these properties make perchlorate a particularly persistent and problematic pollutant once it contaminates groundwater. Perchlorate salts are used in a variety of products as diverse as electronic tubes, car air bags, leather tanning and fireworks. Perchlorate`s main use is as an explosive propellant: Ninety percent of the perchlorate produced goes into solid rocket fuel for Air Force missiles and the NASA space shuttle. Perchlorate impairs normal thyroid function because it is taken up preferentially by the thyroid gland in place of iodide. The thyroid gland is therefore deprived of iodide, a necessary nutrient which it is designed to concentrate; and without iodine, thyroid hormone is inactive. As a result, perchlorate can disrupt the delicate balance of hormone levels in the body which are crucial for healthy metabolism, growth and development. Perchlorate-reducing bacteria use perchlorate ion as a terminal electron acceptor during the anaerobic oxidation of acetate ([http://www.ncbi.nlm.nih.gov/pubmed/10583970|Coates et al., 1999]). Molybdenum is required as a cofactor. The overall stoichiometry of the pathway shown here is: CH3COO- + ClO4- -------> 2HCO3- + H+ + Cl- It is shown here as three discrete steps. However Dr. Coates states (personal communication, 2004) that presently: The perchlorate reductase and chlorate reductase enzymes are not consecutive in any organism. Some organisms reduce chlorate to chlorite using the chlorate reductase while some (the majority) reduce perchlorate to chlorite using the perchlorate reductase. It is unknown whether or not chlorate is produced as a transient intermediate in this reductive step.